Relations of Homo sapiens RAPGEF2 in PhosphoSitePlus, through Pathway Commons

RAPGEF2 has its phosphorylation controlled by CSNK1A1 [PMID 24290981]; IKBKB [PMID 24290981]; PRKCQ [PMID 18796635, 19651622, 20071362, 20363803, 20736484, 22496350 and 10 more].